MNXR164278: reaction in the MetaNetX namespace

Reaction: 2 Vitamin B12r + a reduced flavin = 2 Cbl + an oxidized flavin
Not balanced or not checked.

The same reaction in each source database:
- MetaCyc RXN-19341: 2 cob(I)alamin + an [oxidized flavoprotein] + 2 H+ => 2 cob(II)alamin + a [reduced flavoprotein]
